superpathway of pyrimidine nucleobases salvage

Organisms with evidence: Escherichia coli str. K-12 substr. MG1655, Saccharomyces cerevisiae, Arabidopsis thaliana, Homo sapiens, Bacillus subtilis subsp. subtilis str. 168
Source: MetaCyc
The source copy stores no step order; order and directions below are inferred from shared metabolites.

Identifier: PWY-7208
Pathway class: Pyrimidine Nucleotide Salvage
Sub-pathways: pyrimidine nucleobases salvage I; UTP and CTP de novo biosynthesis
Expected taxonomic range: Fungi; Viridiplantae; Bacteria; Archaea

Reaction steps:
1. 5-phospho-α-D-ribose 1-diphosphate + uracil => diphosphate + UMP (EC 2.4.2.9; URACIL-PRIBOSYLTRANS-RXN)
   enzyme: uracil phosphoribosyltransferase [Escherichia coli], encoded by upp (b2498); cofactors: Mg2+; activated by ppGpp, GTP; inhibited by 5-fluorouracil (competitive), a uridine nucleotide; located in cytosol
   enzyme: uracil phosphoribosyltransferase [Saccharomyces cerevisiae], encoded by FUR1 (YHR128W); cofactors: Mg2+
   enzyme: uracil phosphoribosyltransferase [Arabidopsis thaliana], encoded by UPP (At3g53900); located in plastid
2. ATP + UMP => ADP + UDP (EC 2.7.4.22, 2.7.4.14; RXN-12002)
   enzyme: UMP kinase [Escherichia coli], encoded by pyrH (b0171); activated by GTP (allosteric); inhibited by UTP (competitive); located in cytosol
   enzyme: UMP kinase [Homo sapiens], encoded by CMPK1 (P30085)
   enzyme: UMP kinase [Saccharomyces cerevisiae], encoded by URA6 (YKL024C); located in cytosol, nuclear lumen
   enzyme: UMP kinase [Arabidopsis thaliana], encoded by PYR6 (At5g26667); inhibited by P1,P5-bis(5'-adenosyl) pentaphosphate (competitive)
3. ATP + UDP => ADP + UTP (EC 2.7.4.6; UDPKIN-RXN)
   enzyme: UDP kinase [Saccharomyces cerevisiae], encoded by YNK1 (YKL067W)
   enzyme: UDP kinase [Homo sapiens], encoded by NME1 (P15531) + NME2 (P22392)
   enzyme: UDP kinase [Escherichia coli], encoded by ndk (b2518); located in cytosol
   enzyme: UDP kinase [Escherichia coli], encoded by adk (b0474); inhibited by AMP; located in cytosol
   enzyme: UDP kinase [Arabidopsis thaliana], encoded by NDPK1 (At4g09320)
4. ATP + UTP + L-glutamine + H2O => 2 H+ + ADP + phosphate + CTP + L-glutamate (EC 6.3.4.2; CTPSYN-RXN)
   enzyme: CTP synthetase [Bacillus subtilis], encoded by pyrG (BSU37150)
   enzyme: CTP synthase [Homo sapiens], encoded by CTPS2 (Q9NRF8), CTPS1 (P17812)
   enzyme: CTP synthetase [Escherichia coli], encoded by pyrG (b2780); cofactors: Mg2+; activated by GTP (allosteric); inhibited by thiourea dioxide (irreversible), NADH, CTP (competitive), 2-thiouridine 5'-triphosphate (competitive), NADPH, gemcitabine 5'-triphosphate (competitive), GTP (allosteric), L-glutamate-5-semialdehyde (mixed); located in cytosol

Genes (16): upp, FUR1, UPP, pyrH, CMPK1, URA6, PYR6, YNK1, NME1, NME2, ndk, adk, NDPK1, pyrG, CTPS2, CTPS1
